DLP1-hFIS1 complex

Organism: Homo sapiens

Subunits:
Dynamin-1-like protein (DNM1L, UniProt O00429), EC 3.6.5.5. Functions in mitochondrial and peroxisomal division. Mediates membrane fission through oligomerization into ring-like structures which wrap around the scission site to constict and sever the mitochondrial membrane through a GTP hydrolysis-dependent mechanism. Required for normal brain development. Facilitates developmentally-regulated apoptosis during neural tube development. Required for a normal rate of cytochrome c release and caspase activation during apoptosis. Also required for mitochondrial fission during mitosis. Required for programmed necrosis execution. May be involved in vesicle transport. Isoform 1 and isoform 4 inhibit peroxisomal division when overexpressed.
Mitochondrial fission 1 protein (FIS1, UniProt Q9Y3D6). Involved in the fragmentation of the mitochondrial network and its perinuclear clustering. Plays a minor role in the recruitment and association of the fission mediator dynamin-related protein 1 (DNM1L) to the mitochondrial surface and mitochondrial fission. Can induce cytochrome c release from the mitochondrion to the cytosol, ultimately leading to apoptosis. Also mediates peroxisomal fission.